A KEGG ortholog group

## Diseases
- Cataract (H01202)

## Functional classification
- KEGG Orthology (KO) > Brite Hierarchies > Protein families: signaling and cellular processes > Cytoskeleton proteins
- Cytoskeleton proteins > Eukaryotic cytoskeleton proteins > Intermediate filaments > Intermediate filaments > Others

This ortholog is filensin.
KEGG ortholog K10378
Symbol: BFSP1

## Genes in model organisms
- Homo sapiens (human): BFSP1
- Mus musculus (house mouse): Bfsp1
- Rattus norvegicus (rat): Bfsp1
- Danio rerio (zebrafish): bfsp1

## References
- Hess JF et al. Primary sequence, secondary structure, gene structure, and assembly properties suggests that the lens-specific cytoskeletal protein filensin represents a novel class of intermediate filament protein. Exp Eye Res 66:625-44 (1998) PMID:9628810
